Xanthoxic acid (cpd09440) in ModelSEED biochemistry

formula C15H21O4, charge -1, mass 265.0; SMILES CC(=C/C(=O)[O-])/C=C/[C@@]12O[C@]1(C)C[C@@H](O)CC2(C)C; InChIKey XTFOFYSQUZTRGJ-SAZLWWCESA-M

KEGG C13454

Formed in:
- Xanthoxin => Xanthoxic acid (rxn04764)
- H2O + Xanthoxin => 3 H+ + Xanthoxic acid (rxn31775)
Consumed in:
- Xanthoxic acid <=> 2 H+ + (-)-ABA (rxn04765)